Organism: Gillisella ampelina (strain ATCC BAA-846 / DSM 112012 / S4) (Agrobacterium vitis)

Sub-pathway: protein N(6)-(lipoyl)lysine from octanoyl-[acyl-carrier-protein]
Step 2 of 2: Lipoyl synthase, gene lipA (Avi_2123), UniProt B9JW84, EC 2.8.1.8
  [[Fe-S] cluster scaffold protein carrying a second [4Fe-4S](2+) cluster] + N(6)-octanoyl-L-lysyl-[protein] + 2 oxidized [2Fe-2S]-[ferredoxin] + 2 S-adenosyl-L-methionine + 4 H(+) = [[Fe-S] cluster scaffold protein] + N(6)-[(R)-dihydrolipoyl]-L-lysyl-[protein] + 4 Fe(3+) + 2 hydrogen sulfide + 2 5'-deoxyadenosine + 2 L-methionine + 2 reduced [2Fe-2S]-[ferredoxin] [RHEA:16585]
  Cofactors: [4Fe-4S] cluster
  Location: Cytoplasm
  Evidence for the pathway: by sequence model

Pathway: protein lipoylation via endogenous pathway (protein modification) in Gillisella ampelina (strain ATCC BAA-846 / DSM 112012 / S4) (Agrobacterium vitis).
